Pathway figure: Principle of MGE depicted with an example ManNAc derivative
Paper: Metabolic Glycoengineering with Azide‐ and Alkene‐Modified Hexosamines: Quantification of Sialic Acid Levels. Jeremias E. G. A. Dold, et al. Chembiochem. 2021 Apr 6;22(7):1243-1251. PMC8048827, S1

Caption: Principle of MGE depicted with an example ManNAc derivative. To detect the reporter group R on the cell surface, cells are fluorescently labeled in a bioorthogonal ligation reaction and investigated by confocal fluorescence microscopy (pathway A). To quantify sialic acid levels, sialic acids are cleaved off by treatment with acetic acid and – after addition of internal standard Neu5Aloc – labeled by DMB allowing sialic acids to be quantified by RP‐HPLC (pathway B).
